SBML model, repository biomodels-net/path2models: RIG-I-like receptor signaling pathway

Organism: Homo sapiens
Annotated as: KEGG hsa04622

Model of “RIG-I-like receptor signaling pathway” in “Homo sapiens (human)”
Specific families of pattern recognition receptors are responsible for detecting viral pathogens and generating innate immune responses. Non-self RNA appearing in a cell as a result of intracellular viral replication is recognized by a family of cytosolic RNA helicases termed RIG-I-like receptors (RLRs). The RLR proteins include RIG-I, MDA5, and LGP2 and are expressed in both immune and nonimmune cells. Upon recognition of viral nucleic acids, RLRs recruit specific intracellular adaptor proteins to initiate signaling pathways that lead to the synthesis of type I interferon and other inflammatory cytokines, which are important for eliminating viruses.
Original Entry
KGML comment: “Creation date: Sep 2, 2010 10:39:28 +0900 (JST)”
KGML version was: 0.71

Compartments: RIG-I-like receptor signaling pathway (size 1)

Species
- DDX58: symbol qual_DDX58; KEGG hsa:23586; GeneID 23586; OMIM:609631; Ensembl ENSG00000107201; UniProt O95786 RIGI; hgnc HGNC:19102; EC 3.6.4.13; EC 3.6.3.14. Original Kegg Entry Description for “DDX58, DKFZp434J1111, DKFZp686N19181, FLJ13599, RIG-I”: DEAD (Asp-Glu-Ala-Asp) box polypeptide 58 (EC:3.6.4.13)
- IFIH1: symbol qual_IFIH1; KEGG hsa:64135; GeneID 64135; OMIM:606951; Ensembl ENSG00000115267; UniProt Q9BYX4 IFIH1; hgnc HGNC:18873; EC 3.6.4.13. Original Kegg Entry Description for “IFIH1, Hlcd, IDDM19, MDA-5, MDA5, MGC133047”: interferon induced with helicase C domain 1
- TRIM25: symbol qual_TRIM25; KEGG hsa:7706; GeneID 7706; OMIM:600453; Ensembl ENSG00000121060; UniProt Q14258 TRIM25; hgnc HGNC:12932; EC 6.3.2.19; EC 6.3.2.n3. Original Kegg Entry Description for “TRIM25, EFP, RNF147, Z147, ZNF147”: tripartite motif containing 25 (EC:6.3.2.19 6.3.2.n3)
- RNF125: symbol qual_RNF125; KEGG hsa:54941; GeneID 54941; OMIM:610432; Ensembl ENSG00000101695; UniProt Q96EQ8 RNF125; hgnc HGNC:21150; EC 6.3.2.19. Original Kegg Entry Description for “RNF125, FLJ20456, MGC21737, TRAC1”: ring finger protein 125
- MAVS: symbol qual_MAVS; KEGG hsa:57506; GeneID 57506; OMIM:609676; Ensembl ENSG00000088888; UniProt Q7Z434 MAVS; UniProt F5H6C8 MAVS; hgnc HGNC:29233. Original Kegg Entry Description for “MAVS, CARDIF, DKFZp547C224, DKFZp666M015, FLJ27482, FLJ31698, FLJ35386, FLJ38051, FLJ41962, IPS-1, IPS1, KIAA1271, MGC3260, VISA”: mitochondrial antiviral signaling protein
- RELA: symbol qual_RELA; KEGG hsa:4790; KEGG hsa:5970; GeneID 4790; GeneID 5970; OMIM:164011; OMIM:164014; Ensembl ENSG00000109320; Ensembl ENSG00000173039. Original Kegg Entry Description for “NFKB1, DKFZp686C01211, EBP-1, KBF1, MGC54151, NF-kappa-B, NF-kappaB, NFKB-p105, NFKB-p50, NFkappaB, p105, p50”: nuclear factor of kappa light polypeptide gene enhancer in B-cells 1 Description for “RELA, MGC131774, NFKB3, p65”: v-rel reticuloendotheliosis viral oncogene homolog A (avian)
- OTUD5: symbol qual_OTUD5; KEGG hsa:55593; GeneID 55593; OMIM:300713; Ensembl ENSG00000068308; UniProt Q96G74 OTUD5; UniProt B4DGG7 OTUD5; hgnc HGNC:25402; EC 3.1.2.15. Original Kegg Entry Description for “OTUD5, DKFZp761A052, DUBA, MGC104871”: OTU domain containing 5 (EC:3.4.19.12)
- TRAF3: symbol qual_TRAF3; KEGG hsa:7187; GeneID 7187; OMIM:601896; Ensembl ENSG00000131323; UniProt Q13114 TRAF3; UniProt A6NHG8; hgnc HGNC:12033. Original Kegg Entry Description for “TRAF3, CAP-1, CD40bp, CRAF1, LAP1”: TNF receptor-associated factor 3
- IRF3: symbol qual_IRF3; KEGG hsa:3661; GeneID 3661; OMIM:603734; Ensembl ENSG00000126456; UniProt Q14653 IRF3; UniProt Q7Z5G6 IRF3; UniProt E2GIM5; UniProt E2GIM7. Original Kegg Entry Description for “IRF3”: interferon regulatory factor 3
- IKBKE: symbol qual_IKBKE; KEGG hsa:9641; GeneID 9641; OMIM:605048; Ensembl ENSG00000143466; UniProt Q14164 IKBKE; UniProt Q3B754 IKBKE; hgnc HGNC:14552; EC 2.7.11.10. Original Kegg Entry Description for “IKBKE, IKK-E, IKK-i, IKKE, IKKI, KIAA0151, MGC125294, MGC125295, MGC125297”: inhibitor of kappa light polypeptide gene enhancer in B-cells, kinase epsilon (EC:2.7.11.10)
- IRF7: symbol qual_IRF7; KEGG hsa:3665; GeneID 3665; OMIM:605047; Ensembl ENSG00000185507; UniProt Q92985 IRF7; hgnc HGNC:6122. Original Kegg Entry Description for “IRF7, IRF-7H, IRF7A”: interferon regulatory factor 7
- TANK: symbol qual_TANK; KEGG hsa:10010; GeneID 10010; OMIM:603893; Ensembl ENSG00000136560; UniProt Q92844 TANK; UniProt B2R7S3; UniProt Q6NW12; UniProt Q7Z4J6 TANK. Original Kegg Entry Description for “TANK, I-TRAF, TRAF2”: TRAF family member-associated NFKB activator
- AZI2: symbol qual_AZI2; KEGG hsa:64343; GeneID 64343; OMIM:609916; Ensembl ENSG00000163512; UniProt Q9H6S1 AZI2; UniProt C9JB40 AZI2; hgnc HGNC:24002. Original Kegg Entry Description for “AZI2, AZ2, NAP1, TILP”: 5-azacytidine induced 2
- TBKBP1: symbol qual_TBKBP1; KEGG hsa:9755; GeneID 9755; OMIM:608476; Ensembl ENSG00000198933; UniProt A7MCY6 TBKBP1; hgnc HGNC:30140. Original Kegg Entry Description for “TBKBP1, KIAA0775, ProSAPiP2, SINTBAD”: TBK1 binding protein 1
- FADD: symbol qual_FADD; KEGG hsa:8772; GeneID 8772; OMIM:602457; Ensembl ENSG00000168040; UniProt Q13158 FADD; hgnc HGNC:3573. Original Kegg Entry Description for “FADD, MGC8528, MORT1”: Fas (TNFRSF6)-associated via death domain
- CASP8: symbol qual_CASP8; KEGG hsa:841; GeneID 841; OMIM:601763; Ensembl ENSG00000064012; UniProt Q14790 CASP8; hgnc HGNC:1509; EC 3.4.22.61. Original Kegg Entry Description for “CASP8, ALPS2B, CAP4, Casp-8, FLICE, FLJ17672, MACH, MCH5, MGC78473”: caspase 8, apoptosis-related cysteine peptidase
- CASP10: symbol qual_CASP10; KEGG hsa:843; GeneID 843; OMIM:601762; Ensembl ENSG00000003400; UniProt Q92851 CASP10; hgnc HGNC:1500; EC 3.4.22.63. Original Kegg Entry Description for “CASP10, ALPS2, FLICE2, MCH4”: caspase 10, apoptosis-related cysteine peptidase (EC:3.4.22.63)
- IFNA: symbol qual_IFNA; KEGG hsa:3439; KEGG hsa:3440; KEGG hsa:3441; KEGG hsa:3442; KEGG hsa:3443; KEGG hsa:3444; KEGG hsa:3445; KEGG hsa:3446. Original Kegg Entry Description for “IFNA1, IFL, IFN, IFN-ALPHA, IFN-alphaD, IFNA13, IFNA@, MGC138207, MGC138505, MGC138507”: interferon, alpha 1 Description for “IFNA2, IFN-alphaA, IFNA, INFA2, MGC125764, MGC125765”: interferon, alpha 2 Description for “IFNA4, IFN-alpha4a, INFA4, MGC142200”: interferon, alpha 4 Description for “IFNA5, IFN-alphaG, INFA5”: interferon, alpha 5 Description for “IFNA6, IFN-alphaK”: interferon, alpha 6 Description for “IFNA7, IFN-alphaJ, IFNA-J”: interferon, alpha 7 Description for “IFNA8, IFN-alphaB”: interferon, alpha 8 Description for “IFNA10, IFN-alphaC, MGC119
- IFNB1: symbol qual_IFNB1; KEGG hsa:3456; GeneID 3456; OMIM:147640; Ensembl ENSG00000171855; UniProt P01574 IFNB1; UniProt Q5VWC9 IFNB1; hgnc HGNC:5434. Original Kegg Entry Description for “IFNB1, IFB, IFF, IFNB, MGC96956”: interferon, beta 1, fibroblast
- TRAF6: symbol qual_TRAF6; KEGG hsa:7189; GeneID 7189; OMIM:602355; Ensembl ENSG00000175104; UniProt Q9Y4K3 TRAF6; hgnc HGNC:12036. Original Kegg Entry Description for “TRAF6, MGC:3310, RNF85”: TNF receptor-associated factor 6
- CHUK: symbol qual_CHUK; KEGG hsa:1147; GeneID 1147; OMIM:600664; Ensembl ENSG00000213341; UniProt O15111 CHUK; hgnc HGNC:1974; EC 2.7.11.10. Original Kegg Entry Description for “CHUK, IKBKA, IKK-alpha, IKK1, IKKA, NFKBIKA, TCF16”: conserved helix-loop-helix ubiquitous kinase
- IKBKB: symbol qual_IKBKB; KEGG hsa:3551; GeneID 3551; OMIM:603258; Ensembl ENSG00000104365; UniProt O14920 IKBKB; UniProt B4E0U4 IKBKB; hgnc HGNC:5960; EC 2.7.11.10. Original Kegg Entry Description for “IKBKB, FLJ33771, FLJ36218, FLJ38368, FLJ40509, IKK-beta, IKK2, IKKB, MGC131801, NFKBIKB”: inhibitor of kappa light polypeptide gene enhancer in B-cells, kinase beta (EC:2.7.11.10)
- IKBKG: symbol qual_IKBKG; KEGG hsa:8517; GeneID 8517; OMIM:300248; Ensembl ENSG00000073009; UniProt Q9Y6K9 IKBKG; hgnc HGNC:5961. Original Kegg Entry Description for “IKBKG, AMCBX1, FIP-3, FIP3, Fip3p, IKK-gamma, IP, IP1, IP2, IPD2, NEMO”: inhibitor of kappa light polypeptide gene enhancer in B-cells, kinase gamma
- NFKBI: symbol qual_NFKBI; KEGG hsa:4792; KEGG hsa:4793; GeneID 4792; GeneID 4793; OMIM:164008; OMIM:604495; Ensembl ENSG00000100906; Ensembl ENSG00000104825. Original Kegg Entry Description for “NFKBIA, IKBA, MAD-3, NFKBI”: nuclear factor of kappa light polypeptide gene enhancer in B-cells inhibitor, alpha Description for “NFKBIB, IKBB, TRIP9”: nuclear factor of kappa light polypeptide gene enhancer in B-cells inhibitor, beta
- Ubiquitin mediated proteolysis: symbol qual_Ubiquitin_mediated_proteolysis; KEGG hsa04120; GO:0016567. Original Kegg Entry Ubiquitin mediated proteolysis - Homo sapiens (human)
- TBK1: symbol qual_TBK1; KEGG hsa:29110; GeneID 29110; OMIM:604834; Ensembl ENSG00000183735; UniProt Q9UHD2 TBK1; hgnc HGNC:11584; EC 2.7.11.10; EC 2.7.11.1. Original Kegg Entry Description for “TBK1, FLJ11330, NAK, T2K”: TANK-binding kinase 1 (EC:2.7.11.1)
- DHX58: symbol qual_DHX58; KEGG hsa:79132; GeneID 79132; OMIM:608588; Ensembl ENSG00000108771; UniProt Q96C10 DHX58; hgnc HGNC:29517; EC 3.6.4.13; EC 3.6.3.14. Original Kegg Entry Description for “DHX58, D11LGP2, D11lgp2e, LGP2”: DEXH (Asp-Glu-X-His) box polypeptide 58 (EC:3.6.4.13)
- ISG15: symbol qual_ISG15; KEGG hsa:9636; GeneID 9636; OMIM:147571; Ensembl ENSG00000187608; UniProt P05161 ISG15; hgnc HGNC:4053. Original Kegg Entry Description for “ISG15, G1P2, IFI15, IP17, UCRP, hUCRP”: ISG15 ubiquitin-like modifier
- ATG5: symbol qual_ATG5; KEGG hsa:9474; GeneID 9474; OMIM:604261; Ensembl ENSG00000057663; UniProt Q9H1Y0 ATG5; UniProt A9UGY9; hgnc HGNC:589. Original Kegg Entry Description for “ATG5, APG5, APG5-LIKE, APG5L, ASP, hAPG5”: ATG5 autophagy related 5 homolog (S. cerevisiae)
- ATG12: symbol qual_ATG12; KEGG hsa:9140; GeneID 9140; OMIM:609608; Ensembl ENSG00000145782; UniProt O94817 ATG12; hgnc HGNC:588. Original Kegg Entry Description for “ATG12, APG12, APG12L, FBR93, HAPG12”: ATG12 autophagy related 12 homolog (S. cerevisiae)
- NLRX1: symbol qual_NLRX1; KEGG hsa:79671; GeneID 79671; OMIM:611947; Ensembl ENSG00000160703; UniProt Q86UT6 NLRX1; hgnc HGNC:29890. Original Kegg Entry Description for “NLRX1, CLR11.3, DLNB26, FLJ21478, MGC131937, MGC21025, NOD26, NOD5, NOD9”: NLR family member X1
- TMEM173: symbol qual_TMEM173; KEGG hsa:340061; GeneID 340061; OMIM:612374; Ensembl ENSG00000184584; UniProt Q86WV6 STING1; hgnc HGNC:27962. Original Kegg Entry Description for “TMEM173, ERIS, FLJ38577, MITA, MPYS, NET23, STING”: transmembrane protein 173
- CYLD: symbol qual_CYLD; KEGG hsa:1540; GeneID 1540; OMIM:605018; Ensembl ENSG00000083799; UniProt Q9NQC7 CYLD; hgnc HGNC:2584; EC 3.1.2.15; EC 3.4.19.12. Original Kegg Entry Description for “CYLD, BRSS, CDMT, CYLD1, CYLDI, EAC, FLJ20180, FLJ31664, FLJ78684, KIAA0849, MFT, MFT1, SBS, TEM, USPL2”: cylindromatosis (turban tumor syndrome) (EC:3.4.19.12)
- PIN1: symbol qual_PIN1; KEGG hsa:5300; GeneID 5300; OMIM:601052; Ensembl ENSG00000127445; UniProt Q13526 PIN1; hgnc HGNC:8988; EC 5.2.1.8. Original Kegg Entry Description for “PIN1, DOD, FLJ40239, FLJ77628, MGC10717, UBL5”: peptidylprolyl cis/trans isomerase, NIMA-interacting 1 (EC:5.2.1.8)
- TRADD: symbol qual_TRADD; KEGG hsa:8717; GeneID 8717; OMIM:603500; Ensembl ENSG00000102871; UniProt Q15628 TRADD; hgnc HGNC:12030. Original Kegg Entry Description for “TRADD, Hs.89862, MGC11078”: TNFRSF1A-associated via death domain
- RIPK1: symbol qual_RIPK1; KEGG hsa:8737; GeneID 8737; OMIM:603453; Ensembl ENSG00000137275; UniProt Q13546 RIPK1; hgnc HGNC:10019; EC 2.7.11.1. Original Kegg Entry Description for “RIPK1, FLJ39204, RIP, RIP1”: receptor (TNFRSF)-interacting serine-threonine kinase 1 (EC:2.7.11.1)
- SIKE1: symbol qual_SIKE1; KEGG hsa:80143; GeneID 80143; OMIM:611656; Ensembl ENSG00000052723; UniProt Q9BRV8 SIKE1; hgnc HGNC:26119. Original Kegg Entry Description for “SIKE1, DKFZp686A0768, FLJ21168, SIKE”: suppressor of IKBKE 1
- DAK: symbol qual_DAK; KEGG hsa:26007; GeneID 26007; Ensembl ENSG00000149476; UniProt Q3LXA3 TKFC; hgnc HGNC:24552; EC 4.6.1.15; EC 2.7.1.29. Original Kegg Entry Description for “DAK, DKFZp586B1621, MGC5621, NET45”: dihydroxyacetone kinase 2 homolog (S. cerevisiae) (EC:2.7.1.29 4.6.1.15)
- Apoptosis: symbol qual_Apoptosis; KEGG hsa04210; GO:0006915. Original Kegg Entry Apoptosis - Homo sapiens (human)
- DDX3: symbol qual_DDX3; KEGG hsa:1654; KEGG hsa:8653; GeneID 1654; GeneID 8653; OMIM:300160; OMIM:400010; Ensembl ENSG00000215301; Ensembl ENSG00000067048. Original Kegg Entry Description for “DDX3X, DBX, DDX14, DDX3, HLP2”: DEAD (Asp-Glu-Ala-Asp) box polypeptide 3, X-linked Description for “DDX3Y, DBY”: DEAD (Asp-Glu-Ala-Asp) box polypeptide 3, Y-linked (EC:3.6.4.13)
- MAP3K1: symbol qual_MAP3K1; KEGG hsa:4214; GeneID 4214; OMIM:600982; Ensembl ENSG00000095015; UniProt Q13233 MAP3K1; hgnc HGNC:6848; EC 2.7.11.25. Original Kegg Entry Description for “MAP3K1, MAPKKK1, MEKK, MEKK1, SRXY6”: mitogen-activated protein kinase kinase kinase 1 (EC:2.7.11.25)
- MAPK: symbol qual_MAPK; KEGG hsa:5599; KEGG hsa:5601; KEGG hsa:5602; GeneID 5599; GeneID 5601; GeneID 5602; OMIM:601158; OMIM:602896. Original Kegg Entry Description for “MAPK8, JNK, JNK1, JNK1A2, JNK21B1/2, PRKM8, SAPK1”: mitogen-activated protein kinase 8 Description for “MAPK9, JNK-55, JNK2, JNK2A, JNK2ALPHA, JNK2B, JNK2BETA, PRKM9, SAPK, p54a, p54aSAPK”: mitogen-activated protein kinase 9 (EC:2.7.11.24) Description for “MAPK10, FLJ12099, FLJ33785, JNK3, JNK3A, MGC50974, PRKM10, p493F12, p54bSAPK”: mitogen-activated protein kinase 10 (EC:2.7.11.24)
- MAPK1: symbol qual_MAPK1; KEGG hsa:1432; KEGG hsa:5600; KEGG hsa:5603; KEGG hsa:6300; GeneID 1432; GeneID 5600; GeneID 5603; GeneID 6300. Original Kegg Entry Description for “MAPK14, CSBP, CSBP1, CSBP2, CSPB1, EXIP, Mxi2, PRKM14, PRKM15, RK, SAPK2A, p38, p38ALPHA”: mitogen-activated protein kinase 14 (EC:2.7.11.24) Description for “MAPK11, P38B, P38BETA2, PRKM11, SAPK2, SAPK2B, p38-2, p38Beta”: mitogen-activated protein kinase 11 (EC:2.7.11.24) Description for “MAPK13, MGC99536, PRKM13, SAPK4, p38delta”: mitogen-activated protein kinase 13 (EC:2.7.11.24) Description for “MAPK12, ERK3, ERK6, P38GAMMA, PRKM12, SAPK-3, SAPK3”: mitogen-activated protein kinase 12
- TRAF2: symbol qual_TRAF2; KEGG hsa:7186; GeneID 7186; OMIM:601895; Ensembl ENSG00000127191; UniProt Q12933 TRAF2; hgnc HGNC:12032. Original Kegg Entry Description for “TRAF2, MGC:45012, TRAP, TRAP3”: TNF receptor-associated factor 2
- MAP3K7: symbol qual_MAP3K7; KEGG hsa:6885; GeneID 6885; OMIM:602614; Ensembl ENSG00000135341; UniProt O43318 MAP3K7; hgnc HGNC:6859; EC 2.7.11.25. Original Kegg Entry Description for “MAP3K7, MEKK7, TAK1, TGF1a”: mitogen-activated protein kinase kinase kinase 7 (EC:2.7.11.25)
- IFNW1: symbol qual_IFNW1; KEGG hsa:3467; GeneID 3467; OMIM:147553; Ensembl ENSG00000177047; UniProt P05000 IFNW1; hgnc HGNC:5448. Original Kegg Entry Description for “IFNW1”: interferon, omega 1
- IFNE: symbol qual_IFNE; KEGG hsa:338376; GeneID 338376; Ensembl ENSG00000184995; UniProt Q86WN2 IFNE; hgnc HGNC:18163. Original Kegg Entry Description for “IFNE, IFN-E, IFNE1, IFNT1, MGC119018, MGC119020, PRO655”: interferon, epsilon
- IFNK: symbol qual_IFNK; KEGG hsa:56832; GeneID 56832; Ensembl ENSG00000147896; UniProt Q9P0W0 IFNK; hgnc HGNC:21714. Original Kegg Entry Description for “IFNK, RP11-27J8.1”: interferon, kappa
- IL8: symbol qual_IL8; KEGG hsa:3576; GeneID 3576; OMIM:146930; Ensembl ENSG00000169429; UniProt P10145 CXCL8; hgnc HGNC:6025. Original Kegg Entry Description for “IL8, CXCL8, GCP-1, GCP1, LECT, LUCT, LYNAP, MDNCF, MONAP, NAF, NAP-1, NAP1”: interleukin 8
- TNF: symbol qual_TNF; KEGG hsa:7124; GeneID 7124; OMIM:191160; Ensembl ENSG00000232810; UniProt P01375 TNF; UniProt C1K3N5; UniProt Q5STB3; hgnc HGNC:11892. Original Kegg Entry Description for “TNF, DIF, TNF-alpha, TNFA, TNFSF2”: tumor necrosis factor
- IL12: symbol qual_IL12; KEGG hsa:3592; KEGG hsa:3593; GeneID 3592; GeneID 3593; OMIM:161560; OMIM:161561; Ensembl ENSG00000168811; Ensembl ENSG00000113302. Original Kegg Entry Description for “IL12A, CLMF, IL-12A, NFSK, NKSF1, P35”: interleukin 12A (natural killer cell stimulatory factor 1, cytotoxic lymphocyte maturation factor 1, p35) Description for “IL12B, CLMF, CLMF2, IL-12B, NKSF, NKSF2”: interleukin 12B (natural killer cell stimulatory factor 2, cytotoxic lymphocyte maturation factor 2, p40)
- CXCL10: symbol qual_CXCL10; KEGG hsa:3627; GeneID 3627; OMIM:147310; Ensembl ENSG00000169245; UniProt P02778 CXCL10; hgnc HGNC:10637. Original Kegg Entry Description for “CXCL10, C7, IFI10, INP10, IP-10, SCYB10, crg-2, gIP-10, mob-1”: chemokine (C-X-C motif) ligand 10
- MAPK signaling pathway: symbol qual_MAPK_signaling_pathway; KEGG hsa04010. Original Kegg Entry MAPK signaling pathway - Homo sapiens (human)
- Jak-STAT signaling pathway: symbol qual_JakSTAT_signaling_pathway; KEGG hsa04630; GO:0007259. Original Kegg Entry Jak-STAT signaling pathway - Homo sapiens (human)
- undefined: symbol qual_undefined; KEGG hsa:10010; KEGG hsa:64343; KEGG hsa:9755. Original Kegg Entry This species is a group, consisting of 3 components: TANK AZI2 TBKBP1

Logical rules
- MAVS: 
   inputs: DDX58 (activates)
- TRAF3: 
   inputs: MAVS (regulates)
- TANK: 
   inputs: TRAF3 (regulates)
- IKBKG: 
   inputs: undefined (activates)
- IRF3: 
   inputs: undefined (activates)
- IRF7: 
   inputs: undefined (activates)
- TRADD: 
   inputs: MAVS (regulates)
- TRAF3: 
   inputs: TRADD (regulates)
- TANK: 
   inputs: TRADD (regulates)
- undefined: 
   inputs: TRADD (regulates)
- undefined: 
   inputs: FADD (activates)
- undefined: 
   inputs: undefined (activates)
- NFKBI: 
   inputs: IKBKG (activates)
- RELA: 
   inputs: NFKBI (regulates)
- MAVS: 
   inputs: IFIH1 (activates)
- TRAF2: 
   inputs: MAVS (regulates)
- MAP3K7: 
   inputs: TRAF2 (activates)
- RELA: 
   inputs: MAP3K7 (activates)
- MAPK1: 
   inputs: MAP3K7 (activates)
- TRAF6: 
   inputs: MAVS (regulates)
- MAP3K1: 
   inputs: TRAF6 (activates)
- RELA: 
   inputs: MAP3K1 (activates)
- MAPK: 
   inputs: MAP3K1 (activates)
- MAPK1: 
   inputs: MAP3K1 (activates)
- DDX58: 
   inputs: DHX58 (inhibits)
- IFIH1: 
   inputs: DHX58 (activates)
- DDX58: 
   inputs: TRIM25 (activates)
- DDX58: 
   inputs: CYLD (inhibits)
- DDX58: 
   inputs: RNF125 (inhibits)
- DDX58: 
   inputs: ISG15 (regulates)
- DDX58: 
   inputs: undefined (regulates)
- MAVS: 
   inputs: undefined (regulates)
- MAVS: 
   inputs: TMEM173 (regulates)
- TRAF3: 
   inputs: OTUD5 (inhibits)
- IKBKE: 
   inputs: SIKE1 (inhibits)
- TBK1: 
   inputs: DDX3 (regulates)
- IRF3: 
   inputs: PIN1 (regulates)
- IFIH1: 
   inputs: DAK (inhibits)
- IFIH1: 
   inputs: RNF125 (inhibits)
- MAVS: 
   inputs: NLRX1 (inhibits)